OVOL2: innate immunity interactions
Curated in InnateDB. Organism: Homo sapiens.

- OVOL2 interacts with TWIST1 (physical association; TWIST1 dna). chromatin immunoprecipitation assay, epithelial cell of lung, lung adenocarcinoma cell line, PMID 27884772